ERCC1 (Homo sapiens): relations recorded in Comparative Toxicogenomics Database
Pathway Commons computed the links between genes from records about chemicals. Many just mean that two genes share a chemical or a treatment in the cited papers.

ERCC1 changes the state of H2AX [PMID 21875941].
ERCC1 controls consumption of Lasiocarpine [PMID 21875941]; aflatoxin B1 [PMID 21875941].
ERCC1 controls expression of EP300 [PMID 22228707]; ERCC4 [PMID 22228707]; FN1 [PMID 22228707]; H2AX [PMID 21227924]; PARP1 [PMID 22228707].
ERCC1 has its expression controlled by DNMT1; DNMT3A; DUSP6 [PMID 21996734]; ERCC4 [PMID 22228707]; NOG [PMID 27188386]; PPARA [PMID 19710929].
ERCC1 has its state changed by DNMT1; DNMT3A.
ERCC1 is affected by (-)-quinic acid [PMID 21751221]; 17beta-estradiol [PMID 22082530, 24349563]; 2,2',4,4'-Tetrabromodiphenyl ether [PMID 26808241, 28712647]; 3-aminobenzamide [PMID 22228707]; 4-hydroxyphenyl retinamide [PMID 15059897]; 5-aza-2'-deoxycytidine [PMID 22082530, 22112500]; 5-fluorouracil [PMID 15737843, 17016597]; Arsenic [PMID 12569548, 16882524, 19661343, 33736254]; Glucose [PMID 22228707]; Lactic Acid [PMID 30851411]; MeIQx [PMID 22100608]; N(alpha)-methyl-L-tryptophan [PMID 31054353]; N-acetyl-L-cysteine [PMID 33971260]; Pemetrexed [PMID 23912706]; PhIP [PMID 22100608]; Resveratrol [PMID 23912706]; SB 203580 [PMID 21165580]; SB-202190 [PMID 23912706]; Selenium [PMID 19244175]; Tanshinone I [PMID 21165580]; Vitamin E [PMID 19244175]; Y-27632 [PMID 20878077]; Zinc deficiency [PMID 15226459]; acrolein [PMID 32699268]; aflatoxin B1 [PMID 22100608].
ERCC1 is affected by alpha-pinene [PMID 32699268]; azathioprine [PMID 22623647]; benzene [PMID 16188086]; benzo[a]pyrene [PMID 19748547, 20624995, 21632981, 21774909, 22228805, 22641617 and 1 more]; benzo[a]pyrene diol epoxide I [PMID 19150397]; cadmium dichloride [PMID 15501611, 22112500, 26220685, 26472689]; camptothecin [PMID 24792648]; cisplatin [PMID 15737843, 21165580, 21315089, 21696631, 21750216, 21996734 and 4 more]; cobalt dichloride [PMID 19320972, 19376846]; copper(II) sulfate [PMID 19549813]; curcumin [PMID 17596214, 21493726, 22228707]; cyclosporin A [PMID 20106945]; disodium selenite [PMID 18175754]; dorsomorphin [PMID 27188386]; doxorubicin [PMID 22712078, 36634904]; folic acid [PMID 30020114]; hexadecanoic acid [PMID 33736254]; hydrogen peroxide [PMID 21751221]; irinotecan [PMID 11593056]; isotretinoin [PMID 20436886]; lipopolysaccharide [PMID 22777745]; lithium chloride [PMID 15711924]; melatonin [PMID 24799992]; microcystin RR [PMID 19111056]; myristicin [PMID 24792648].
ERCC1 is affected by oxaliplatin [PMID 16773204]; ozone [PMID 32699268]; paracetamol [PMID 33971260]; paraquat [PMID 23613995]; pinosylvin [PMID 23333577]; pirinixic acid [PMID 19710929]; quercetin [PMID 21632981]; quercitrin [PMID 25193878]; sclareol [PMID 33164868]; sodium arsenite [PMID 21696631, 21776218, 29705342]; sodium dichromate [PMID 17685462]; sunitinib [PMID 31533062]; tetraphene [PMID 22236718]; trichostatin A [PMID 22228707]; triclosan [PMID 31714634]; usnic acid [PMID 22777745]; valproic acid [PMID 17292431, 25979313, 26272509, 27188386]; volatile organic compound [PMID 32699268]; zinc sulfate [PMID 15226459].
ERCC1 is in a complex with ERCC4 [PMID 8197175, 9525876, 14681455, 14706347, 14734547, 16076955 and 3 more].